Bioproduction of 2-Phenylethanol through Yeast Fermentation on Synthetic Media and on Agro-Industrial Waste and By-Products: A Review
Bioproduction of 2-Phenylethanol through Yeast Fermentation on Synthetic Media and on Agro-Industrial Waste and By-Products: A Review. Sara Mitri, et al. Foods. 2022 Jan;11(1):109. PMC8750221, F1

Metabolic pathways involved in the production of 2-PE in yeasts: Shikimate pathway for de novo synthesis of 2-PE and Ehrlich pathway for 2-PE production from l-Phe.
